A compound

Properties
  Formula: C16H13O6. Cl
  Exact mass: 336.0401
  Mol weight: 336.72

Classification
  Lipids > PK  Polyketides > PK12 Flavonoids > PK1201 Anthocyanidins
  Dietary phytochemicals [br08012.html] > Flavonoids

The compound described above: Peonidin
KEGG compound C08726
Also called: 3,5,7-Trihydroxy-2-(4-hydroxy-3-methoxyphenyl)-1-benzopyrylium chloride

Cross-references
  CAS: 134-01-0
  PubChem: 10919
  ChEBI: 75033 75314
  LIPIDMAPS: LMPK12010006
  NIKKAJI: J244.796G
